# Putative pyridoxal reductase (YPR127W, UniProt Q06494); also called PL reductase, PL-red

Organism: Saccharomyces cerevisiae S288C
EC: 1.1.1.65
Location: Cytoplasm. Nucleus
General function: Involved in oxidoreductase activity
Specific function: Catalyzes the reduction of pyridoxal (PL) with NADPH and oxidation of pyridoxine (PN) with NADP(+)

## Pathways
Vitamin B6 metabolism (ec00750)

## Metabolites
Pyridoxine; Pyridoxal; NADPH; NADP

## Gene Ontology
Function: catalytic activity; oxidoreductase activity
Process: oxidation reduction; metabolic process

## References
PMID 9169875, PMID 14562095, PMID 14562106, PMID 18407956